GLPG3312
Type: synthetic organic

Targets:
1. salt inducible kinase 1 [SIK1] (inhibitor, inhibition, non-selective; pIC50 8.7; human; PMID 38147525)
2. salt inducible kinase 2 [SIK2] (inhibitor, inhibition, non-selective; pIC50 9.1; human; PMID 38147525)
3. SIK family kinase 3 [SIK3] (inhibitor, inhibition, non-selective; pIC50 9.2; human; PMID 38147525)